A KEGG ortholog group

Functional classification
- KEGG Orthology (KO) > Brite Hierarchies > Protein families: signaling and cellular processes > Secretion system
- Secretion system > Type VI secretion system > Imp/Vas secretion system related proteins

The ortholog described above: type VI secretion system lysozyme-related protein
KEGG ortholog K11919
Symbol: hsiF3

Genes in model organisms
- Pseudomonas aeruginosa PAO1: PA2368

Cross-references
- COG: COG3518

References
- Filloux A et al. The bacterial type VI secretion machine: yet another player for protein transport across membranes. Microbiology 154:1570-83 (2008) doi:10.1099/mic.0.2008/016840-0
